Small extracellular vesicles from dental follicle stem cells provide biochemical cues for periodontal tissue regeneration
Small extracellular vesicles from dental follicle stem cells provide biochemical cues for periodontal tissue regeneration. Liya Ma, et al. Stem Cell Res Ther. 2022;13:92. PMC8895915, F8

A proposed underlying mechanism of DFSCs-sEVs-mediated promotion of periodontal tissue repair and regeneration. DFSCs-sEVs promoted the formation of new periodontal ligament-like structures and new bone in the defective periodontal tissues in rats by promoting the proliferation of PDLSCs through activation of the p38 MAPK signalling pathway

Text mining of the figure suggests these Homo sapiens genes: COL6A1, COL6A2, COL6A3, COL6A5, COL6A6, COL7A1, COL8A1, COL8A2, COL9A1, COL9A2, COL9A3, COL10A1, COL11A1, COL11A2, COL12A1, COL13A1, COL14A1, COL15A1, COL16A1, COL17A1, COL18A1, COL19A1, COL20A1, COL21A1, COL22A1, COL23A1, COL24A1, COL25A1, COL26A1, COL27A1, COL28A1, COL1A1, COL1A2, COL4A1, COL4A2, COL4A3, COL4A4, COL4A5, COL4A6, COL5A1, COL5A2, COL5A3, CRK, MAPK14, MAPK1, AIMP2, GRAP2, AHSA1, POLDIP2, MAPK11, MAPK12, MAPK13, MAPK3, MAPK8, MAPK9, MAPK10
